Mechanisms of action by which acacetin prevents cardiac fibrosis and hypertrophy
Acacetin as a natural cardiovascular therapeutic: mechanisms and preclinical evidence. Zihe Zhou, et al. Front Pharmacol. 2025;16(NA). PMC12006078, F4

The mechanisms of action by which acacetin prevents cardiac fibrosis and hypertrophy. (A) Pathological stimuli such as MI, Ang II, or hypertension can induce MF by increasing the expression of fibrosis-related genes via activation of the TGF-β1/Smad3, Akt/mTOR, or MAPK signaling pathways. However, acacetin can alleviate MF by inhibiting the activation of these signaling pathways. (B) Acacetin can significantly counter MI- or Ang II-induced ROS production, cell apoptosis, and inflammatory responses by regulating the Sirt1/AMPK/PGC-1α, PPAR-α, Nrf2, NF-κB, or PI3K/Akt pathways, thus exerting its inhibitory effect against cardiomyocyte hypertrophy. (By Figdraw)

Automatic matches of the figure's words to Homo sapiens gene names (unchecked): SMAD3, MTOR, SMAD7, SIRT1, SMAD4, PPARA
